protubonine B biosynthetic gene cluster (FunBGCs FBGC00664)

Organism: Aspergillus ustus 3.3904
Core enzymes: NRPS, PT (DMATS)

Genes, in cluster order
- HK57_00371 (KIA75844.1; 415 aa, -): DMATS-type prenyltransferase HK57_00371
- pboD (HK57_00372; KIA75845.1; 473 aa, +): FAD-dependent monooxygenase PboD
- pboC (HK57_00373; KIA75846.1; 497 aa, +): acetyltransferase PboC
- pboB (HK57_00374; KIA75847.1; 483 aa, +): acetyltransferase PboB
- pboA (HK57_00375; KIA75848.1; 2053 aa, +): nonribosomal peptide synthetase PboA

References: PMID 37382166, doi:10.1021/acs.jnatprod.3c00274